Organism: Debaryomyces hansenii (strain ATCC 36239 / CBS 767 / BCRC 21394 / JCM 1990 / NBRC 0083 / IGC 2968) (Yeast) (Torulaspora hansenii)

Sub-pathway: L-leucine from 3-methyl-2-oxobutanoate
Step 3 of 4: 3-isopropylmalate dehydrogenase, gene LEU2 (DEHA2G10978g), UniProt Q6B458, EC 1.1.1.85
  (2R,3S)-3-isopropylmalate + NAD(+) = 4-methyl-2-oxopentanoate + CO2 + NADH [RHEA:32271]
  Cofactors: Mg(2+), Mn(2+)
  Location: Cytoplasm

Pathway: L-leucine biosynthesis (amino-acid biosynthesis) in Debaryomyces hansenii (strain ATCC 36239 / CBS 767 / BCRC 21394 / JCM 1990 / NBRC 0083 / IGC 2968) (Yeast) (Torulaspora hansenii).
